Reaction: H+ + NADPH + Glyceraldehyde 3-phosphate <-> NADP+ + sn-Glycerol 3-phosphate (SABIO-RK)

Homo sapiens: alcohol dehydrogenase (NADP+) (EC 1.1.1.2), AKR1A1 (P14550). Source: Reduction of trioses by NADPH-dependent aldo-keto reductases. Aldose reductase, methylglyoxal, and diabetic complications (PMID 1537826).
  NADPH + Glyceraldehyde 3-phosphate + H+ => sn-Glycerol 3-phosphate + NADP+; tissue placenta; rate law Michaelis-Menten; pH 7, 25 °C; Km(Glyceraldehyde 3-phosphate) 0.0272 M, concentration(NADPH) 0.0001 M, kcat 21.55 s^-1, kcat/Km(Glyceraldehyde 3-phosphate) 783.3 M^-1 s^-1
Homo sapiens: aldehyde reductase (EC 1.1.1.21), AKR1B1 (P15121). Source: Reduction of trioses by NADPH-dependent aldo-keto reductases. Aldose reductase, methylglyoxal, and diabetic complications (PMID 1537826).
  Glyceraldehyde 3-phosphate + NADPH + H+ => sn-Glycerol 3-phosphate + NADP+; tissue placenta; rate law Michaelis-Menten; pH 7, 25 °C; Km(Glyceraldehyde 3-phosphate) 0.0021 M, kcat/Km(Glyceraldehyde 3-phosphate) 750 M^-1 s^-1, concentration(NADPH) 0.0001 M, kcat 1.6 s^-1
Macaca fuscata: trans-1,2-dihydrobenzene-1,2-diol dehydrogenase (EC 1.3.1.20).
  NADPH + H+ + Glyceraldehyde 3-phosphate => NADP+ + sn-Glycerol 3-phosphate; pH 7.4, 25 °C; concentration(NADPH) 0.0001 M, kcat 8 s^-1, kcat/Km(Glyceraldehyde 3-phosphate) 160 M^-1 s^-1, Km(Glyceraldehyde 3-phosphate) 0.0005 M